MNXR119714: reaction in the MetaNetX namespace

Reaction: L-galactono-1,4-lactone = L-galactono-1,5-lactone
Mass and charge balanced.
Compounds:
- L-galactono-1,4-lactone (MNXM1105119; chebi:17464), C6H10O6, charge 0, SMILES O=C1O[C@H]([C@@H](O)CO)[C@@H](O)[C@@H]1O
- L-galactono-1,5-lactone (MNXM147496; chebi:182410), C6H10O6, charge 0, SMILES O=C1O[C@@H](CO)[C@@H](O)[C@@H](O)[C@@H]1O

The same reaction in each source database:
- MetaCyc RXN-15925: L-galactono-1,5-lactone => L-galactono-1,4-lactone
- ModelSEED rxn48421: L-galactono-1,5-lactone = L-Galactono-1,4-lactone
